Drug: Mecasermin (USAN/INN)
KEGG drug D03297
Also called: Mecasermin (genetical recombination) (JAN); Increlex (TN); Myotrophin (TN)

Properties:
* Formula: C331H512N94O101S7
* Exact mass: 7643.5862
* Mol weight: 7648.65
* Type: Peptide
* Sequence: GPETLCGAEL VDALQFVCGD RGFYFNKPTG YGSSSRRAPQ TGIVDECCFR SCDLRRLEMY CAPLKPAKSA (Disulfide bridge: 6-48, 18-61, 47-52)

Efficacy:
* Antidiabetic, Insulin-like growth factor receptor agonist

Diseases:
* Primary IGF-1 deficiency

Targets:
* IGF1R (CD221)
* GHR

Pathways of the targets:
* PI3K-Akt signaling pathway (hsa04151)
* Growth hormone synthesis, secretion and action (hsa04935)

Networks:
* GHRH-GH-IGF signaling (nt06324)
* JAK-STAT signaling (nt06518)

Classification:
* Anatomical Therapeutic Chemical (ATC) classification > H SYSTEMIC HORMONAL PREPARATIONS, EXCL. SEX HORMONES AND INSULINS > H01 PITUITARY AND HYPOTHALAMIC HORMONES AND ANALOGUES > H01A ANTERIOR PITUITARY LOBE HORMONES AND ANALOGUES > H01AC Somatropin and somatropin agonists > H01AC03 Mecasermin
* Therapeutic category of drugs in Japan > 2  Agents affecting individual organs > 24  Hormones > 249  Miscellaneous > 2499  Others
* Target-based classification of drugs > Protein kinases > Receptor tyrosine kinases (RTK) > INSR family > IGF1R (CD221)
* Target-based classification of drugs > Signaling molecules and receptors > Cytokine receptors > CSF and other factor receptors > GHR
* New drug approvals in the USA [br08319.html] > New molecular entities and new therapeutic biological products
* New drug approvals in Europe [br08329.html] > European public assessment reports (EPAR) authorised medicine
* New drug approvals in the USA, Europe and Japan [br08328.html] > Approval dates by FDA, EMA and PMDA
* Pharmacogenomic biomarkers [br08341.html] > Somatic variations in targeted cancer therapies

Comment:
* Recombinant Human Insulin-like growth factor I
* Treatment of amyotrophic lateral sclerosis, Treatment of diabetes mellitus (types I and types II), Treatment of growth hormone insensitivity (GHIS)
* Therapeutic category: 2499
* ATC code: H01AC03
* Chemical structure group: DG01359
* Product (DG01359): D03297<JP/US>

Cross-references:
* CAS: 68562-41-4
* PubChem: 17397448
* J-GLOBAL: J2.215.442G
